LGM2605
Homo sapiens, Comparative Toxicogenomics Database, MeSH C000630836

Interactions in context:
- LGM2605 promotes the reaction [tert-Butylhydroperoxide results in increased expression of SOD1 mRNA] (PMID 31627909)
- LGM2605 promotes the reaction [tert-Butylhydroperoxide results in increased expression of SOD2 mRNA] (PMID 31627909)
- LGM2605 promotes the reaction [tert-Butylhydroperoxide results in increased expression of TXNL1 mRNA] (PMID 31627909)
